cd97 antigen egf like module containing mucin like emr2 7tm b
Organism: Homo sapiens
Source: HPMR, functional category of intercellular communication
Parent category: receptor

Members (8):
1. ADGRE1, ADGRE3, ADGRE4P, ADGRV1, CELSR1, CELSR2, CELSR3, CMKLR1